Acetaminophen (part 9 of 20)
Mus musculus, Comparative Toxicogenomics Database, MeSH D000082

- [Clofibrate co-treated with Acetaminophen] affects the expression of GSTT1 mRNA (PMID 17585979)
- PPARA affects the reaction [[Clofibrate co-treated with Acetaminophen] affects the expression of GSTT1 mRNA] (PMID 17585979)
- [Clofibrate co-treated with Acetaminophen] affects the expression of GSTT2 mRNA (PMID 17585979)
- PPARA affects the reaction [[Clofibrate co-treated with Acetaminophen] affects the expression of GSTT2 mRNA] (PMID 17585979)
- GSTZ1 protein affects the susceptibility to Acetaminophen (PMID 16278372)
- [Clofibrate co-treated with Acetaminophen] affects the expression of GTF2E2 mRNA (PMID 17585979)
- PPARA affects the reaction [[Clofibrate co-treated with Acetaminophen] affects the expression of GTF2E2 mRNA] (PMID 17585979)
- [Clofibrate co-treated with Acetaminophen] affects the expression of GTF2F2 mRNA (PMID 17585979)
- PPARA affects the reaction [[Clofibrate co-treated with Acetaminophen] affects the expression of GTF2F2 mRNA] (PMID 17585979)
- [Clofibrate co-treated with Acetaminophen] affects the expression of GTF2I mRNA (PMID 17585979)
- PPARA affects the reaction [[Clofibrate co-treated with Acetaminophen] affects the expression of GTF2I mRNA] (PMID 17585979)
- [Clofibrate co-treated with Acetaminophen] affects the expression of GTPBP2 mRNA (PMID 17585979)
- PPARA affects the reaction [[Clofibrate co-treated with Acetaminophen] affects the expression of GTPBP2 mRNA] (PMID 17585979)
- [Acetaminophen co-treated with PRKN gene mutant form] results in decreased phosphorylation of GYS1 protein (PMID 25752611)
- PANX1 gene mutant form inhibits the reaction [Acetaminophen results in decreased expression of GYS2 mRNA] (PMID 29246445)
- GZMB gene mutant form results in increased susceptibility to Acetaminophen (PMID 25168425)
- MAP3K5 protein affects the reaction [Acetaminophen results in increased expression of GZMM mRNA] (PMID 18700144)
- [Clofibrate co-treated with Acetaminophen] affects the expression of H1F0 mRNA (PMID 17585979)
- PPARA affects the reaction [[Clofibrate co-treated with Acetaminophen] affects the expression of H1F0 mRNA] (PMID 17585979)
- [Clofibrate co-treated with Acetaminophen] affects the expression of H1F2 mRNA (PMID 17585979)
- PPARA affects the reaction [[Clofibrate co-treated with Acetaminophen] affects the expression of H1F2 mRNA] (PMID 17585979)
- MAP3K5 protein affects the reaction [Acetaminophen results in increased expression of H2BC18 mRNA] (PMID 18700144)
- [Clofibrate co-treated with Acetaminophen] affects the expression of H2-DMB1 mRNA (PMID 17585979)
- PPARA affects the reaction [[Clofibrate co-treated with Acetaminophen] affects the expression of H2-DMB1 mRNA] (PMID 17585979)
- [Clofibrate co-treated with Acetaminophen] affects the expression of H2-K1 mRNA (PMID 17585979)
- PPARA affects the reaction [[Clofibrate co-treated with Acetaminophen] affects the expression of H2-K1 mRNA] (PMID 17585979)
- [Clofibrate co-treated with Acetaminophen] affects the expression of H2-Q10 mRNA (PMID 17585979)
- PPARA affects the reaction [[Clofibrate co-treated with Acetaminophen] affects the expression of H2-Q10 mRNA] (PMID 17585979)
- [Clofibrate co-treated with Acetaminophen] affects the expression of H2-T10 mRNA (PMID 17585979)
- PPARA affects the reaction [[Clofibrate co-treated with Acetaminophen] affects the expression of H2-T10 mRNA] (PMID 17585979)
- [Clofibrate co-treated with Acetaminophen] affects the expression of H2-T22 mRNA (PMID 17585979)
- PPARA affects the reaction [[Clofibrate co-treated with Acetaminophen] affects the expression of H2-T22 mRNA] (PMID 17585979)
- [Clofibrate co-treated with Acetaminophen] affects the expression of H3C15 mRNA (PMID 17585979)
- PPARA affects the reaction [[Clofibrate co-treated with Acetaminophen] affects the expression of H3C15 mRNA] (PMID 17585979)
- [Clofibrate co-treated with Acetaminophen] affects the expression of H3F3B mRNA (PMID 17585979)
- PPARA affects the reaction [[Clofibrate co-treated with Acetaminophen] affects the expression of H3F3B mRNA] (PMID 17585979)
- 6-methyl-2-(phenylethynyl)pyridine inhibits the reaction [Acetaminophen results in increased activity of H6PD protein] (PMID 12547406)
- [Clofibrate co-treated with Acetaminophen] affects the expression of HACD3 mRNA (PMID 17585979)
- PPARA affects the reaction [[Clofibrate co-treated with Acetaminophen] affects the expression of HACD3 mRNA] (PMID 17585979)
- PANX1 gene mutant form promotes the reaction [Acetaminophen results in decreased expression of HACL1 mRNA] (PMID 29246445)
- [Clofibrate co-treated with Acetaminophen] affects the expression of HADH mRNA (PMID 17585979)
- PPARA affects the reaction [[Clofibrate co-treated with Acetaminophen] affects the expression of HADH mRNA] (PMID 17585979)
- [Acetaminophen results in decreased expression of HAMP mRNA] which results in increased abundance of Iron (PMID 22610607)
- [Clofibrate co-treated with Acetaminophen] affects the expression of HAMP2 mRNA (PMID 17585979)
- PPARA affects the reaction [[Clofibrate co-treated with Acetaminophen] affects the expression of HAMP2 mRNA] (PMID 17585979)
- [Clofibrate co-treated with Acetaminophen] affects the expression of HAUS6 mRNA (PMID 17585979)
- PPARA affects the reaction [[Clofibrate co-treated with Acetaminophen] affects the expression of HAUS6 mRNA] (PMID 17585979)
- Rotenone inhibits the reaction [Acetaminophen results in increased expression of HAVCR1 mRNA] (PMID 30099449)
- [Clofibrate co-treated with Acetaminophen] affects the expression of HCCS mRNA (PMID 17585979)
- PPARA affects the reaction [[Clofibrate co-treated with Acetaminophen] affects the expression of HCCS mRNA] (PMID 17585979)
- [Clofibrate co-treated with Acetaminophen] affects the expression of HDC mRNA (PMID 17585979)
- PPARA affects the reaction [[Clofibrate co-treated with Acetaminophen] affects the expression of HDC mRNA] (PMID 17585979)
- [Clofibrate co-treated with Acetaminophen] affects the expression of HEBP1 mRNA (PMID 17585979)
- PPARA affects the reaction [[Clofibrate co-treated with Acetaminophen] affects the expression of HEBP1 mRNA] (PMID 17585979)
- [Clofibrate co-treated with Acetaminophen] affects the expression of HERC1 mRNA (PMID 17585979)
- PPARA affects the reaction [[Clofibrate co-treated with Acetaminophen] affects the expression of HERC1 mRNA] (PMID 17585979)
- [Clofibrate co-treated with Acetaminophen] affects the expression of HERPUD1 mRNA (PMID 17585979)
- PPARA affects the reaction [[Clofibrate co-treated with Acetaminophen] affects the expression of HERPUD1 mRNA] (PMID 17585979)
- [Clofibrate co-treated with Acetaminophen] affects the expression of HES5 mRNA (PMID 17585979)
- PPARA affects the reaction [[Clofibrate co-treated with Acetaminophen] affects the expression of HES5 mRNA] (PMID 17585979)
- PANX1 gene mutant form inhibits the reaction [Acetaminophen results in decreased expression of HGD mRNA] (PMID 29246445)
- [Clofibrate co-treated with Acetaminophen] affects the expression of HIC1 mRNA (PMID 17585979)
- PPARA affects the reaction [[Clofibrate co-treated with Acetaminophen] affects the expression of HIC1 mRNA] (PMID 17585979)
- Acetylcysteine inhibits the reaction [Acetaminophen results in increased expression of HIF1A protein] (PMID 16530163)
- Cyclosporine inhibits the reaction [Acetaminophen results in increased expression of HIF1A] (PMID 21316383)
- Cyclosporine inhibits the reaction [Acetaminophen results in increased expression of HIF1A protein] (PMID 16530163)
- pirfenidone inhibits the reaction [Acetaminophen results in increased expression of HIF1A mRNA] (PMID 34890640)
- Acetaminophen results in increased expression of and results in increased cleavage of HJV protein (PMID 22610607)
- ethyl pyruvate inhibits the reaction [Acetaminophen results in increased secretion of HMGB1 protein] (PMID 21513726)
- [Clofibrate co-treated with Acetaminophen] affects the expression of HMGCL mRNA (PMID 17585979)
- PPARA affects the reaction [[Clofibrate co-treated with Acetaminophen] affects the expression of HMGCL mRNA] (PMID 17585979)
- PANX1 gene mutant form inhibits the reaction [Acetaminophen results in increased expression of HMGCS1 mRNA] (PMID 29246445)
- [Clofibrate co-treated with Acetaminophen] affects the expression of HMGCS2 mRNA (PMID 17585979)
- PPARA affects the reaction [[Clofibrate co-treated with Acetaminophen] affects the expression of HMGCS2 mRNA] (PMID 17585979)
- 1-(2-cyano-3,12-dioxooleana-1,9-dien-28-oyl) imidazole inhibits the reaction [Acetaminophen results in increased expression of HMOX1 mRNA] (PMID 19371629)
- (4-(((2-(3-fluoro-4-(trifluoromethyl)phenyl)-4-methyl-1,3-thiazol-5-yl)methyl)sulfanyl)-2-methylphenoxy)acetic acid inhibits the reaction [Acetaminophen results in increased expression of HMOX1 protein] (PMID 39617257)
- [Acetaminophen results in increased activity of and results in increased localization of NFE2L2 protein] which results in increased expression of HMOX1 mRNA (PMID 15122755)
- Acetylcysteine inhibits the reaction [Acetaminophen results in increased expression of HMOX1 mRNA] (PMID 37598316)
- Acetylcysteine inhibits the reaction [Acetaminophen results in increased expression of HMOX1 protein] (PMID 29086419)
- [amlexanox co-treated with Acetaminophen] results in increased expression of HMOX1 mRNA (PMID 31697998)
- amlexanox promotes the reaction [Acetaminophen results in increased expression of HMOX1 protein] (PMID 31697998)
- andrographolide inhibits the reaction [Acetaminophen results in decreased expression of HMOX1 mRNA] (PMID 29355602)
- Betaine inhibits the reaction [Acetaminophen results in increased expression of HMOX1 mRNA] (PMID 32081044)
- Betaine inhibits the reaction [Acetaminophen results in increased expression of HMOX1 protein] (PMID 32081044)
- [Clofibrate co-treated with Acetaminophen] affects the expression of HMOX1 mRNA (PMID 17585979)
- dorsomorphin inhibits the reaction [[amlexanox co-treated with Acetaminophen] results in increased expression of HMOX1 mRNA] (PMID 31697998)
- HMOX1 protein results in decreased susceptibility to Acetaminophen (PMID 16552707)
- IL6 protein affects the reaction [Acetaminophen results in increased expression of HMOX1 mRNA] (PMID 12705907)
- MST1R protein affects the reaction [Acetaminophen results in increased expression of HMOX1 mRNA] (PMID 22575169)
- naringin promotes the reaction [Acetaminophen results in increased expression of HMOX1 protein] (PMID 35166444, 35179299)
- NFE2L2 protein affects the reaction [Acetaminophen results in increased expression of HMOX1 mRNA] (PMID 19371629)
- NFE2L2 protein promotes the reaction [naringin promotes the reaction [Acetaminophen results in increased expression of HMOX1 protein]] (PMID 35166444, 35179299)
- O(2)-vinyl-1-(pyrrolidin-1-yl)diazen-1-ium-1,2-diolate inhibits the reaction [Acetaminophen results in increased expression of HMOX1 mRNA] (PMID 12540782)
- PANX1 gene mutant form promotes the reaction [Acetaminophen results in increased expression of HMOX1 mRNA] (PMID 29246445)
- PDK4 protein affects the reaction [Acetaminophen results in increased expression of HMOX1 mRNA] (PMID 31809757)
- pirfenidone inhibits the reaction [Acetaminophen results in increased expression of HMOX1 mRNA] (PMID 34890640)
- PPARA affects the reaction [[Clofibrate co-treated with Acetaminophen] affects the expression of HMOX1 mRNA] (PMID 17585979)
- Prazosin inhibits the reaction [Acetaminophen results in increased expression of HMOX1 mRNA] (PMID 18071297)
- [sodium boranocarbonate co-treated with Acetaminophen] results in increased expression of HMOX1 mRNA (PMID 30273691)
- [sodium boranocarbonate co-treated with Acetaminophen] results in increased expression of HMOX1 protein (PMID 30273691)
- sulforaphane inhibits the reaction [Acetaminophen results in decreased expression of HMOX1 mRNA] (PMID 25818464)
- sulforaphane promotes the reaction [Acetaminophen results in increased expression of HMOX1 mRNA] (PMID 37598316)
- [Clofibrate co-treated with Acetaminophen] affects the expression of HPCAL4 mRNA (PMID 17585979)
- PPARA affects the reaction [[Clofibrate co-treated with Acetaminophen] affects the expression of HPCAL4 mRNA] (PMID 17585979)
- PANX1 gene mutant form inhibits the reaction [Acetaminophen results in decreased expression of HPD mRNA] (PMID 29246445)
- [Clofibrate co-treated with Acetaminophen] affects the expression of HPGD mRNA (PMID 17585979)
- PPARA affects the reaction [[Clofibrate co-treated with Acetaminophen] affects the expression of HPGD mRNA] (PMID 17585979)
- [Clofibrate co-treated with Acetaminophen] affects the expression of HPRT1 mRNA (PMID 17585979)
- PPARA affects the reaction [[Clofibrate co-treated with Acetaminophen] affects the expression of HPRT1 mRNA] (PMID 17585979)
- [Clofibrate co-treated with Acetaminophen] affects the expression of HPS4 mRNA (PMID 17585979)
- PPARA affects the reaction [[Clofibrate co-treated with Acetaminophen] affects the expression of HPS4 mRNA] (PMID 17585979)
- Gliotoxin inhibits the reaction [Acetaminophen results in increased activity of HRAS protein] (PMID 19739265)
- manumycin inhibits the reaction [Acetaminophen results in increased activity of HRAS protein] (PMID 19739265)
- [Clofibrate co-treated with Acetaminophen] affects the expression of HRG mRNA (PMID 17585979)
- PPARA affects the reaction [[Clofibrate co-treated with Acetaminophen] affects the expression of HRG mRNA] (PMID 17585979)
- [Clofibrate co-treated with Acetaminophen] affects the expression of HSD11B1 mRNA (PMID 17585979)
- PPARA affects the reaction [[Clofibrate co-treated with Acetaminophen] affects the expression of HSD11B1 mRNA] (PMID 17585979)
- [Clofibrate co-treated with Acetaminophen] affects the expression of HSD17B10 mRNA (PMID 17585979)
- PANX1 gene mutant form inhibits the reaction [Acetaminophen results in decreased expression of HSD17B10 mRNA] (PMID 29246445)
- PPARA affects the reaction [[Clofibrate co-treated with Acetaminophen] affects the expression of HSD17B10 mRNA] (PMID 17585979)
- [Clofibrate co-treated with Acetaminophen] affects the expression of HSD17B11 mRNA (PMID 17585979)
- PANX1 gene mutant form inhibits the reaction [Acetaminophen results in decreased expression of HSD17B11 mRNA] (PMID 29246445)
- PPARA affects the reaction [[Clofibrate co-treated with Acetaminophen] affects the expression of HSD17B11 mRNA] (PMID 17585979)
- [Clofibrate co-treated with Acetaminophen] affects the expression of HSD17B12 mRNA (PMID 17585979)
- PPARA affects the reaction [[Clofibrate co-treated with Acetaminophen] affects the expression of HSD17B12 mRNA] (PMID 17585979)
- YAP1 gene mutant form promotes the reaction [Acetaminophen results in increased expression of HSD17B2 mRNA] (PMID 34546377)
- [Clofibrate co-treated with Acetaminophen] affects the expression of HSD17B4 mRNA (PMID 17585979)
- PPARA affects the reaction [[Clofibrate co-treated with Acetaminophen] affects the expression of HSD17B4 mRNA] (PMID 17585979)
- [Clofibrate co-treated with Acetaminophen] affects the expression of HSD3B2 mRNA (PMID 17585979)
- PPARA affects the reaction [[Clofibrate co-treated with Acetaminophen] affects the expression of HSD3B2 mRNA] (PMID 17585979)
- PANX1 gene mutant form inhibits the reaction [Acetaminophen results in decreased expression of HSD3B3 mRNA] (PMID 29246445)
- [Clofibrate co-treated with Acetaminophen] affects the expression of HSD3B5 mRNA (PMID 17585979)
- PPARA affects the reaction [[Clofibrate co-treated with Acetaminophen] affects the expression of HSD3B5 mRNA] (PMID 17585979)
- YAP1 gene mutant form promotes the reaction [Acetaminophen results in increased expression of HSD3B5 mRNA] (PMID 34546377)
- [Clofibrate co-treated with Acetaminophen] affects the expression of HSD3B7 mRNA (PMID 17585979)
- PPARA affects the reaction [[Clofibrate co-treated with Acetaminophen] affects the expression of HSD3B7 mRNA] (PMID 17585979)
- [Clofibrate co-treated with Acetaminophen] affects the expression of HSDL2 mRNA (PMID 17585979)
- PPARA affects the reaction [[Clofibrate co-treated with Acetaminophen] affects the expression of HSDL2 mRNA] (PMID 17585979)
- PPARA protein affects the reaction [Acetaminophen results in increased expression of HSP90AA1 mRNA] (PMID 12958197)
- PTGS2 protein affects the reaction [Acetaminophen results in increased expression of HSP90AA1 mRNA] (PMID 11743745)
- PTGS2 protein affects the reaction [Acetaminophen results in increased expression of HSP90AB1 mRNA] (PMID 11743745)
- PTGS2 protein affects the reaction [Acetaminophen results in increased expression of HSP90B1 mRNA] (PMID 11743745)
- PANX1 gene mutant form inhibits the reaction [Acetaminophen results in increased expression of HSPA13 mRNA] (PMID 29246445)
- [Clofibrate co-treated with Acetaminophen] affects the expression of HSPA1A mRNA (PMID 17585979)
- PANX1 gene mutant form inhibits the reaction [Acetaminophen results in increased expression of HSPA1A mRNA] (PMID 29246445)
- PPARA affects the reaction [[Clofibrate co-treated with Acetaminophen] affects the expression of HSPA1A mRNA] (PMID 17585979)
- PTGS2 protein affects the reaction [Acetaminophen results in increased expression of HSPA1A mRNA] (PMID 11743745)
- [Clofibrate co-treated with Acetaminophen] affects the expression of HSPA1L mRNA (PMID 17585979)
- PPARA affects the reaction [[Clofibrate co-treated with Acetaminophen] affects the expression of HSPA1L mRNA] (PMID 17585979)
- acetyl-aspartyl-glutamyl-valyl-aspartal inhibits the reaction [Acetaminophen results in increased expression of HSPA5 protein] (PMID 38042273)
- Guanabenz inhibits the reaction [Acetaminophen results in increased expression of HSPA5 protein] (PMID 31524377)
- [MLKL gene mutant form results in increased susceptibility to Acetaminophen] which results in increased expression of HSPA5 protein (PMID 39985503)
- PTGS2 protein affects the reaction [Acetaminophen results in increased expression of HSPA8 mRNA] (PMID 11743745)
- PTGS2 protein affects the reaction [Acetaminophen results in increased expression of HSPB1 mRNA] (PMID 11743745)
- S100A9 protein inhibits the reaction [Acetaminophen results in increased expression of HSPB1 protein] (PMID 12051698)
- [Clofibrate co-treated with Acetaminophen] affects the expression of HSPB8 mRNA (PMID 17585979)
- PPARA affects the reaction [[Clofibrate co-treated with Acetaminophen] affects the expression of HSPB8 mRNA] (PMID 17585979)
- O(2)-vinyl-1-(pyrrolidin-1-yl)diazen-1-ium-1,2-diolate inhibits the reaction [Acetaminophen results in increased expression of HSPD1 mRNA] (PMID 12540782)
- PPARA protein affects the reaction [Acetaminophen results in increased expression of HSPH1 mRNA] (PMID 12958197)
- PTGS2 protein affects the reaction [Acetaminophen results in increased expression of HSPH1 mRNA] (PMID 11743745)
- [Clofibrate co-treated with Acetaminophen] affects the expression of HTR2B mRNA (PMID 17585979)
- PPARA affects the reaction [[Clofibrate co-treated with Acetaminophen] affects the expression of HTR2B mRNA] (PMID 17585979)
- [Clofibrate co-treated with Acetaminophen] affects the expression of HTRA3 mRNA (PMID 17585979)
- PPARA affects the reaction [[Clofibrate co-treated with Acetaminophen] affects the expression of HTRA3 mRNA] (PMID 17585979)
- [Clofibrate co-treated with Acetaminophen] affects the expression of HUS1 mRNA (PMID 17585979)
- PPARA affects the reaction [[Clofibrate co-treated with Acetaminophen] affects the expression of HUS1 mRNA] (PMID 17585979)
- PANX1 gene mutant form inhibits the reaction [Acetaminophen results in increased expression of HYOU1 mRNA] (PMID 29246445)
- IFNG protein promotes the reaction [Acetaminophen results in increased expression of ICAM1 mRNA] (PMID 12153990)
- naringin inhibits the reaction [Acetaminophen results in increased expression of ICAM1 mRNA] (PMID 35166444, 35179299)
- Rotenone inhibits the reaction [Acetaminophen results in increased expression of ICAM1 mRNA] (PMID 30099449)
- saikosaponin D inhibits the reaction [Acetaminophen results in increased expression of ICAM1 mRNA] (PMID 25265579)
- TNFRSF1A protein promotes the reaction [Acetaminophen results in increased expression of ICAM1 mRNA] (PMID 14557383)
- [Clofibrate co-treated with Acetaminophen] affects the expression of ID1 mRNA (PMID 17585979)
- PANX1 gene mutant form inhibits the reaction [Acetaminophen results in increased expression of ID1 mRNA] (PMID 29246445)
- PPARA affects the reaction [[Clofibrate co-treated with Acetaminophen] affects the expression of ID1 mRNA] (PMID 17585979)
- [Clofibrate co-treated with Acetaminophen] affects the expression of ID3 mRNA (PMID 17585979)
- PPARA affects the reaction [[Clofibrate co-treated with Acetaminophen] affects the expression of ID3 mRNA] (PMID 17585979)
- [Clofibrate co-treated with Acetaminophen] affects the expression of IDE mRNA (PMID 17585979)
- PPARA affects the reaction [[Clofibrate co-treated with Acetaminophen] affects the expression of IDE mRNA] (PMID 17585979)
- [Clofibrate co-treated with Acetaminophen] affects the expression of IDH1 mRNA (PMID 17585979)
- PPARA affects the reaction [[Clofibrate co-treated with Acetaminophen] affects the expression of IDH1 mRNA] (PMID 17585979)
- PANX1 gene mutant form inhibits the reaction [Acetaminophen results in increased expression of IDI1 mRNA] (PMID 29246445)
- [Clofibrate co-treated with Acetaminophen] affects the expression of IER2 mRNA (PMID 17585979)
- PPARA affects the reaction [[Clofibrate co-treated with Acetaminophen] affects the expression of IER2 mRNA] (PMID 17585979)
- [Clofibrate co-treated with Acetaminophen] affects the expression of IFI27L1 mRNA (PMID 17585979)
- PPARA affects the reaction [[Clofibrate co-treated with Acetaminophen] affects the expression of IFI27L1 mRNA] (PMID 17585979)
- PANX1 gene mutant form inhibits the reaction [Acetaminophen results in increased expression of IFI27L2B mRNA] (PMID 29246445)
- [Clofibrate co-treated with Acetaminophen] affects the expression of IFIT3 mRNA (PMID 17585979)
- MAP3K5 protein affects the reaction [Acetaminophen results in increased expression of IFIT3 mRNA] (PMID 18700144)
- PPARA affects the reaction [[Clofibrate co-treated with Acetaminophen] affects the expression of IFIT3 mRNA] (PMID 17585979)
- [Clofibrate co-treated with Acetaminophen] affects the expression of IFITM3 mRNA (PMID 17585979)
- PPARA affects the reaction [[Clofibrate co-treated with Acetaminophen] affects the expression of IFITM3 mRNA] (PMID 17585979)
- Aspirin inhibits the reaction [Acetaminophen results in increased expression of IFNG mRNA] (PMID 19164858)
- [Clofibrate co-treated with Acetaminophen] affects the expression of IFNG mRNA (PMID 17585979)
- IFNG protein promotes the reaction [Acetaminophen results in increased expression of IL1A mRNA] (PMID 12153990)
- IFNG protein promotes the reaction [Acetaminophen results in increased expression of IL1B mRNA] (PMID 12153990)
- IFNG protein promotes the reaction [Acetaminophen results in increased expression of IL6 mRNA] (PMID 12153990)
- IFNG protein promotes the reaction [Acetaminophen results in increased expression of NOS2 mRNA] (PMID 12153990)
- IFNG protein promotes the reaction [Acetaminophen results in increased expression of TNF mRNA] (PMID 12153990)
- IFNG protein promotes the reaction [Acetaminophen results in increased expression of VCAM1 mRNA] (PMID 12153990)
- KLRB1C protein promotes the reaction [Acetaminophen results in increased expression of IFNG mRNA] (PMID 15578514)
- manumycin inhibits the reaction [Acetaminophen results in increased expression of IFNG mRNA] (PMID 19739265)
- manumycin inhibits the reaction [Acetaminophen results in increased expression of IFNG protein] (PMID 19739265)
- Methionine inhibits the reaction [Acetaminophen results in increased expression of IFNG mRNA] (PMID 19739265)
- Methionine inhibits the reaction [Acetaminophen results in increased expression of IFNG protein] (PMID 19739265)
- PANX1 protein modified form affects the reaction [Acetaminophen affects the expression of IFNG protein] (PMID 27826632)
- PPARA affects the reaction [[Clofibrate co-treated with Acetaminophen] affects the expression of IFNG mRNA] (PMID 17585979)
- S100A9 protein promotes the reaction [Acetaminophen results in increased expression of IFNG mRNA] (PMID 12051698)
- TNFRSF1A protein promotes the reaction [Acetaminophen results in increased expression of IFNG mRNA] (PMID 14557383)
- [Clofibrate co-treated with Acetaminophen] affects the expression of IFRD1 mRNA (PMID 17585979)
- PANX1 gene mutant form promotes the reaction [Acetaminophen results in increased expression of IFRD1 mRNA] (PMID 29246445)
- PPARA affects the reaction [[Clofibrate co-treated with Acetaminophen] affects the expression of IFRD1 mRNA] (PMID 17585979)
- [Clofibrate co-treated with Acetaminophen] affects the expression of IGDCC3 mRNA (PMID 17585979)
- PPARA affects the reaction [[Clofibrate co-treated with Acetaminophen] affects the expression of IGDCC3 mRNA] (PMID 17585979)
- [Clofibrate co-treated with Acetaminophen] affects the expression of IGF1 mRNA (PMID 17585979)
- PPARA affects the reaction [[Clofibrate co-treated with Acetaminophen] affects the expression of IGF1 mRNA] (PMID 17585979)
- PANX1 gene mutant form inhibits the reaction [Acetaminophen results in decreased expression of IGFALS mRNA] (PMID 29246445)
- [Clofibrate co-treated with Acetaminophen] affects the expression of IGFBP1 mRNA (PMID 17585979)
- PPARA affects the reaction [[Clofibrate co-treated with Acetaminophen] affects the expression of IGFBP1 mRNA] (PMID 17585979)
- PANX1 gene mutant form inhibits the reaction [Acetaminophen results in decreased expression of IGFBP2 mRNA] (PMID 29246445)
- [Clofibrate co-treated with Acetaminophen] affects the expression of IGFBPL1 mRNA (PMID 17585979)
- PPARA affects the reaction [[Clofibrate co-treated with Acetaminophen] affects the expression of IGFBPL1 mRNA] (PMID 17585979)
- [Clofibrate co-treated with Acetaminophen] affects the expression of IGKV10-96 mRNA (PMID 17585979)
- PPARA affects the reaction [[Clofibrate co-treated with Acetaminophen] affects the expression of IGKV10-96 mRNA] (PMID 17585979)
- [Clofibrate co-treated with Acetaminophen] affects the expression of IGKV6-14 mRNA (PMID 17585979)
- PPARA affects the reaction [[Clofibrate co-treated with Acetaminophen] affects the expression of IGKV6-14 mRNA] (PMID 17585979)
- Acetylcysteine inhibits the reaction [Acetaminophen results in increased expression of IKBKB mRNA] (PMID 37458150)
- Farnesol inhibits the reaction [Acetaminophen results in increased expression of IKBKB mRNA] (PMID 37458150)
- amlexanox inhibits the reaction [Acetaminophen results in increased phosphorylation of IKBKE protein] (PMID 31697998)
- [Clofibrate co-treated with Acetaminophen] affects the expression of IKZF2 mRNA (PMID 17585979)
- PPARA affects the reaction [[Clofibrate co-treated with Acetaminophen] affects the expression of IKZF2 mRNA] (PMID 17585979)
- Acetaminophen affects the expression of and affects the secretion of IL10 protein (PMID 27826632)
- Carnosine inhibits the reaction [Acetaminophen results in increased expression of IL10 protein] (PMID 19799668)
- [celastrol co-treated with coomassie Brilliant Blue] inhibits the reaction [Acetaminophen results in increased expression of IL10 protein] (PMID 28435131)
- cobra venom factor inhibits the reaction [Acetaminophen results in increased expression of IL10 mRNA] (PMID 22319198)
- Endotoxins promotes the reaction [Acetaminophen results in increased expression of IL10 mRNA] (PMID 20500806)
- Endotoxins promotes the reaction [Acetaminophen results in increased expression of IL10 protein] (PMID 20500806)
- IL10 protein affects the reaction [Acetaminophen results in increased expression of IL1A mRNA] (PMID 11826401)
- IL10 protein affects the susceptibility to Acetaminophen (PMID 17305405)
- IL10 protein inhibits the reaction [Acetaminophen results in increased expression of IL11 mRNA] (PMID 11826401)
- IL10 protein inhibits the reaction [Acetaminophen results in increased expression of IL1B mRNA] (PMID 11826401)
- IL10 protein inhibits the reaction [Acetaminophen results in increased expression of NOS2 mRNA] (PMID 11826401)
- IL10 protein inhibits the reaction [Acetaminophen results in increased expression of TGFB1 mRNA] (PMID 11826401)
- IL10 protein inhibits the reaction [Acetaminophen results in increased expression of TNF mRNA] (PMID 11826401)
- IL10 protein results in decreased susceptibility to Acetaminophen (PMID 11826401)
- [IL33 protein affects the susceptibility to Acetaminophen] which affects the expression of IL10 mRNA (PMID 33887374)
- IL6 protein affects the reaction [IL10 protein affects the susceptibility to Acetaminophen] (PMID 17305405)
- MST1R protein affects the reaction [Acetaminophen results in increased expression of IL10 mRNA] (PMID 22575169)
- NOS2 protein promotes the reaction [Acetaminophen results in increased expression of IL10 mRNA] (PMID 12392966)
- PANX1 protein modified form affects the reaction [Acetaminophen affects the expression of and affects the secretion of IL10 protein] (PMID 27826632)
- [saikosaponin D co-treated with Acetaminophen] results in increased expression of IL10 mRNA (PMID 25265579)
- SLC10A1 protein promotes the reaction [Acetaminophen results in increased expression of IL10 mRNA] (PMID 39947258)
- TNFRSF1A protein promotes the reaction [Acetaminophen results in increased expression of IL10 mRNA] (PMID 14550746)
- [Clofibrate co-treated with Acetaminophen] affects the expression of IL10RA mRNA (PMID 17585979)
- PPARA affects the reaction [[Clofibrate co-treated with Acetaminophen] affects the expression of IL10RA mRNA] (PMID 17585979)
- IL11 protein inhibits the reaction [Acetaminophen results in increased expression of TNF protein] (PMID 11421492)
